Organism: Shewanella halifaxensis (strain HAW-EB4)

Sub-pathway: lipid IV(A) from (3R)-3-hydroxytetradecanoyl-[acyl-carrier-protein] and UDP-N-acetyl-alpha-D-glucosamine
Step 2 of 6: UDP-3-O-acyl-N-acetylglucosamine deacetylase, gene lpxC (Shal_0460), UniProt B0TQP2, EC 3.5.1.108
  a UDP-3-O-[(3R)-3-hydroxyacyl]-N-acetyl-alpha-D-glucosamine + H2O = a UDP-3-O-[(3R)-3-hydroxyacyl]-alpha-D-glucosamine + acetate [RHEA:67816]
  Cofactors: Zn(2+)
  Evidence for the pathway: by sequence model
Step 4 of 6: UDP-2,3-diacylglucosamine hydrolase, gene lpxH (Shal_2773), UniProt B0TLV4, EC 3.6.1.54
  UDP-2-N,3-O-bis[(3R)-3-hydroxytetradecanoyl]-alpha-D-glucosamine + H2O = 2-N,3-O-bis[(3R)-3-hydroxytetradecanoyl]-alpha-D-glucosaminyl 1-phosphate + UMP + 2 H(+) [RHEA:25213]
  Cofactors: Mn(2+)
  Location: Cell inner membrane; Peripheral membrane protein; Cytoplasmic side
  Evidence for the pathway: by sequence model
Step 6 of 6: Tetraacyldisaccharide 4'-kinase, gene lpxK (Shal_2505), UniProt B0TK43, EC 2.7.1.130
  a lipid A disaccharide + ATP = a lipid IVA + ADP + H(+) [RHEA:67840]
  Evidence for the pathway: by sequence model

Pathway: lipid IV(A) biosynthesis (glycolipid biosynthesis) in Shewanella halifaxensis (strain HAW-EB4).
